Organism: Bacillus cereus (strain AH187)

Member: 2-succinylbenzoate--CoA ligase, gene menE (BCAH187_A4993), UniProt B7HTW3, EC 6.2.1.26
  2-succinylbenzoate + ATP + CoA = 2-succinylbenzoyl-CoA + AMP + diphosphate [RHEA:17009]
  Evidence for the pathway: by sequence model

Sub-pathway: menaquinol from 1,4-dihydroxy-2-naphthoate
Step 2 of 2: Demethylmenaquinone methyltransferase, gene menG (BCAH187_A1676), UniProt B7HL23, EC 2.1.1.163
  a 2-demethylmenaquinol + S-adenosyl-L-methionine = a menaquinol + S-adenosyl-L-homocysteine + H(+) [RHEA:42640]
  Function: Methyltransferase required for the conversion of demethylmenaquinol (DMKH2) to menaquinol (MKH2).
  Evidence for the pathway: by sequence model

Pathway: menaquinone biosynthesis (quinol/quinone metabolism) in Bacillus cereus (strain AH187).
